RHEA:51252: (9Z,12Z,15Z)-octadecatrienoate + O2 = (11R)-hydroperoxy-(9Z,12Z,15Z)-octadecatrienoate

Left side:
- (9Z,12Z,15Z)-octadecatrienoate [α-linolenate]: CHEBI:32387; formula C18H29O2, charge -1; SMILES CC/C=C\C/C=C\C/C=C\CCCCCCCC(=O)[O-]
- O2 [dioxygen]: CHEBI:15379; formula O2, charge 0; SMILES O=O
Right side:
- (11R)-hydroperoxy-(9Z,12Z,15Z)-octadecatrienoate [(9Z,11R,12Z,15Z)-11-hydroperoxyoctadecatrienoate]: CHEBI:133989; formula C18H29O4, charge -1; SMILES CC/C=C\C/C=C\[C@@H](/C=C\CCCCCCCC(=O)[O-])OO
Reaction SMILES (left to right): CC/C=C\C/C=C\C/C=C\CCCCCCCC(=O)[O-].O=O>>CC/C=C\C/C=C\[C@@H](/C=C\CCCCCCCC(=O)[O-])OO
Status: approved, chemically balanced.

Enzymes curated in Swiss-Prot (3 proteins, 3 organisms):
- Colletotrichum gloeosporioides (strain Cg-14) (Anthracnose fungus) (Glomerella cingulata): CGLO_15145, Manganese lipoxygenase (T0JRM4; experimental; PMID:26113537)
- Nakataea oryzae (Rice stem rot fungus) (Magnaporthe salvinii): Manganese lipoxygenase (P0CT92; experimental; PMID:23233731)
- Pyricularia oryzae (strain 70-15 / ATCC MYA-4617 / FGSC 8958) (Rice blast fungus) (Magnaporthe oryzae): MGG_08499, Manganese lipoxygenase (G4NAP4; experimental; PMID:26264916, PMID:26783260)

Literature: PMID:23233731, PMID:26783260, PMID:26264916
